Mgat5b (MGI:MGI:3606200)
Organism: Mus musculus
Type: Gene Ontology causal activity model

Annotated activities:
- Mgat5b has alpha-1,6-mannosylglycoprotein 6-beta-N-acetylglucosaminyltransferase activity; occurs in brain [PMID 16413118]
- Mgat5b acts causally upstream of or within protein N-linked glycosylation (occurs in brain) [PMID 16413118]
Other statements:
- Mgat5b (located in Golgi apparatus) [PMID 16413118]